Pathway figure: Hepatocellular carcinoma and microbiota: Implications for clinical management and treatment
Paper: Hepatocellular carcinoma and microbiota: Implications for clinical management and treatment. Dario Spanu, et al. World J Hepatol. 2022 Jul 27;14(7):1319-1332. PMC9376771, F1
Automatic matches of the figure's words to Homo sapiens gene names (unchecked): TLR4, MYD88, IRAK1, IRAK4, TRAF6, TAB2, TAB3

Caption: Interaction between Bacterial Lipopolysaccharides and Toll-like receptor 4 signaling pathway in hepatocellular carcinoma development. LPS: Lipopolysaccharides; MyD88: Myeloid differentiation primary response protein 88; IRAK1/4: IL-1 receptor associated kinase 1/4; TRAF6: TNF receptor associated factor 6; TAK1: TGF-activated kinase 1; TAB2/3: TAK1-binding protein 2/3; NEMO: NF-kappa-B essential modulator; IKB: Inhibitor of nuclear factor kappa-B; NF-κB: Nuclear factor kappa B.
